A KEGG ortholog group

[Pathways]
Neuroactive ligand-receptor interaction (map04080)

[Functional classification]
KEGG Orthology (KO) > Brite Hierarchies > Protein families: signaling and cellular processes > G protein-coupled receptors
G protein-coupled receptors > Rhodopsin family > Biogenic amine > Dopamine

The ortholog described above: dopamine receptor D1-like
KEGG ortholog K04148
Symbol: DRD1N

[Genes in model organisms]
Drosophila melanogaster (fruit fly): Dop1R2
Caenorhabditis elegans (nematode): dop-4

[Cross-references]
GO: 0001588

[References]
Han KA et al. DAMB, a novel dopamine receptor expressed specifically in Drosophila mushroom bodies. Neuron 16:1127-35 (1996) PMID:8663989
